Reactions and enzymes of one metabolic pathway
- caffeoyl-CoA O-methyltransferase (EC 2.1.1.104) [Arabidopsis thaliana At1g67980, At4g26220, CCOAOMT1]; tricin synthase (EC 2.1.1.175): S-adenosyl-L-methionine + caffeoyl-CoA = S-adenosyl-L-homocysteine + feruloyl-CoA
   note: natural substrates
   ids: KEGG R01942; MetaCyc CAFFEOYL-COA-O-METHYLTRANSFERASE-RXN; SABIO-RK 1995; BRENDA BR43863
-  (EC 2.3.1); shikimate O-hydroxycinnamoyltransferase (EC 2.3.1.133) [Arabidopsis thaliana HST]; quinate O-hydroxycinnamoyltransferase (EC 2.3.1.99): caffeoyl-CoA + shikimate = CoA + 5-O-caffeoylshikimate
   note: natural substrates
   ids: KEGG R07433; MetaCyc RXN-2621; SABIO-RK 15620; BRENDA BS320440
-  (EC 2.3.1); shikimate O-hydroxycinnamoyltransferase (EC 2.3.1.133) [Arabidopsis thaliana HST]; quinate O-hydroxycinnamoyltransferase (EC 2.3.1.99): caffeoyl-CoA + quinate = CoA + 5-O-caffeoylquinate
   note: natural substrates
   ids: KEGG R01945; MetaCyc RXN-2622; SABIO-RK 1998; BRENDA BS321558
- shikimate O-hydroxycinnamoyltransferase (EC 2.3.1.133) [Arabidopsis thaliana HST]; rosmarinate synthase (EC 2.3.1.140); quinate O-hydroxycinnamoyltransferase (EC 2.3.1.99): 4-coumaroyl-CoA + shikimate = CoA + 4-coumaroylshikimate
   note: natural substrates
   ids: KEGG R02416; MetaCyc 2.3.1.133-RXN; SABIO-RK 2354; BRENDA BR43994
- shikimate O-hydroxycinnamoyltransferase (EC 2.3.1.133) [Arabidopsis thaliana HST]; quinate O-hydroxycinnamoyltransferase (EC 2.3.1.99): 4-coumaroyl-CoA + quinate = CoA + 4-coumaroylquinate
   note: natural substrates
   ids: KEGG R07432; MetaCyc RXN-2601; SABIO-RK 15622; BRENDA BS320439
- 5-O-(4-coumaroyl)-D-quinate 3'-monooxygenase (EC 1.14.14.96): trans-5-O-(4-coumaroyl)-D-quinate + dioxygen + reduced [NADPH-hemoprotein reductase] = trans-5-O-caffeoyl-D-quinate + H2O + oxidized [NADPH-hemoprotein reductase]
   note: natural substrates, generic, protein
   ids: MetaCyc 1.14.13.36-RXN
- 5-O-(4-coumaroyl)-D-quinate 3'-monooxygenase (EC 1.14.14.96): trans-5-O-(4-coumaroyl)shikimate + reduced [NADPH-hemoprotein reductase] + dioxygen = 5-O-caffeoylshikimate + oxidized [NADPH-hemoprotein reductase] + H2O
   note: natural substrates, generic, protein
   ids: MetaCyc RXN-2581
Gene names in square brackets are Swiss-Prot proteins with that EC number.

Pathway: chlorogenic acid biosynthesis I (MetaCyc pathway; reactions matched in BKMS-react)